Convoline
KEGG compound C10855

Properties:
- Formula: C16H21NO5
- Exact mass: 307.1420
- Mol weight: 307.34

Cross-references:
- CAS: 89783-61-9
- PubChem: 13038
- KNApSAcK: C00002288
- NIKKAJI: J2.781.923K
